The Polymer and Dentrimer Transmembrane Ion Nanopore (PAD-INP) Family (TC 1.D.325)

Transporter Classification Database family. Class 1: Channels/Pores; subclass 1.D: Non-Ribosomally Synthesized Channels.

The Polymer and Dentrimer Transmembrane Ion Nanopore (PAD-INP) Family Nanopores can be made from charged homopolymers, neutral block copolymer and dendrimers under distinct bias potentials and pH conditions. The nanopore translocation properties reveal that the dispersion and transport is pH-dependent (Ren et al. 2025). The neutral block copolymer with longest molecular chain threads through with longest blockage duration, its highest capture rate was achieved in 0.5 M KCl at pH 5 with slow diffusion and high temporal resolution. The two generations of neutral dendrimers could also translocate under bias potentials, probably due to the ion adsorption on the dendrimers and driven by Brownian force. TEG-81 with larger molecular size translocates with longer residence time and higher blockage ratio, as expected. Both of the dendrimers exhibit a higher blockage ratio at pH 7.4 than either acidic or alkalic conditions, indicating a larger stretched conformation adopted under neutral conditions. This work presents the analysis of unimolecular charged and neutral polymers and dendrimers, which will be insightful in understanding the self-assembly motion and transfer of synthetic macromolecules in confined space. It also provides a good indication for deciphering the macromolecule-nanopore interplay under electrophoretic condition (Ren et al. 2025).